MNXR158229: Histidinal dehydrogenase

Reaction: L-Histidinal + NAD(+) + H2O = NADH + L-histidine
Not balanced or not checked.
Compounds:
- L-Histidinal (MNXM1093183; biggM:histdnl)
- NAD(+) (MNXM8; chebi:57540), C21H26N7O14P2, charge -1, SMILES NC(=O)C1=CC=C[N+]([C@@H]2O[C@H](COP(=O)([O-])OP(=O)([O-])OC[C@H]3O[C@@H](N4C=NC5=C4N=CN=C5N)[C@H](O)[C@@H]3O)[C@@H](O)[C@H]2O)=C1
- H2O (WATER; mnx:WATER), H2O, charge 0, SMILES [H]O[H]
- NADH (MNXM10; chebi:57945), C21H27N7O14P2, charge -2, SMILES NC(=O)C1=CN([C@@H]2O[C@H](COP(=O)([O-])OP(=O)([O-])OC[C@H]3O[C@@H](N4C=NC5=C4N=CN=C5N)[C@H](O)[C@@H]3O)[C@@H](O)[C@H]2O)C=CC1
- L-histidine (MNXM1107769; chebi:57595), C6H9N3O2, charge 0, SMILES [NH3+][C@@H](CC1=CNC=N1)C(=O)[O-]

The same reaction in each source database:
- BiGG HISTDb_1 (Histidinal dehydrogenase): H+ + L-Histidine + Nicotinamide adenine dinucleotide - reduced = H2O H2O + Nicotinamide adenine dinucleotide + L-Histidinal
